Ortholog: cellulose 1,4-beta-cellobiosidase
KEGG ortholog K20829
Symbol: celS
EC: 3.2.1.176

Functional classification:
- KEGG Orthology (KO) > Not Included in Pathway or Brite > Unclassified: metabolism > Enzymes with EC numbers
- Enzymes > 3. Hydrolases > 3.2  Glycosylases > 3.2.1  Glycosidases, i.e. enzymes that hydrolyse O- and S-glycosyl compounds > 3.2.1.176  cellulose 1,4-beta-cellobiosidase (reducing end)

Cross-references:
- CAZy: GH48

References:
- Saharay M et al. Catalytic mechanism of cellulose degradation by a cellobiohydrolase, CelS. PLoS One 5:e12947 (2010) doi:10.1371/journal.pone.0012947
